# type III export protein PscL (pscL, PA1725)

Organism: Pseudomonas aeruginosa PAO1
Location: Cytoplasmic
General function: protein secretion by the type III secretion system